serine/threonine-protein kinase 11
KEGG ortholog K07298
Symbol: STK11, LKB1
EC: 2.7.11.1

[Pathways]
  FoxO signaling pathway (map04068)
  Hormone signaling (map04081)
  Autophagy - animal (map04140)
  mTOR signaling pathway (map04150)
  PI3K-Akt signaling pathway (map04151)
  AMPK signaling pathway (map04152)
  Longevity regulating pathway (map04211)
  Tight junction (map04530)
  Adipocytokine signaling pathway (map04920)

[Diseases]
  Pancreatic cancer (H00019)
  Testicular cancer (H00023)
  Melanoma (H00038)
  Peutz-Jeghers syndrome (H00666)

[Functional classification]
  KEGG Orthology (KO) > Brite Hierarchies > Protein families: metabolism > Protein kinases
  Enzymes > 2. Transferases > 2.7  Transferring phosphorus-containing groups > 2.7.11  Protein-serine/threonine kinases > 2.7.11.1  non-specific serine/threonine protein kinase
  Protein kinases > Serine/threonine kinases: CAMK group > CAMKL family

[Genes in model organisms]
  Homo sapiens (human): STK11
  Mus musculus (house mouse): Stk11
  Drosophila melanogaster (fruit fly): Lkb1
  Caenorhabditis elegans (nematode): par-4
  Rattus norvegicus (rat): Stk11
  Danio rerio (zebrafish): stk11

[References]
  Lizcano JM et al. LKB1 is a master kinase that activates 13 kinases of the AMPK subfamily, including MARK/PAR-1. EMBO J 23:833-43 (2004) doi:10.1038/sj.emboj.7600110
  Jenne DE et al. Peutz-Jeghers syndrome is caused by mutations in a novel serine threonine kinase. Nat Genet 18:38-43 (1998) PMID:9425897
